Thermodynamics of the reactions of L-lactate dehydrogenase (EC 1.1.1.27), NIST TECRDB

(S)-lactate(aq) + NAD(aq) = pyruvate(aq) + NADH(aq)
  Schmidt H.-L.; Krisam G.; Grenner G.; Biochim. Biophys. Acta; 429 283 (1976). Method: calorimetry. Buffer: phosphate (0.07 mol dm-3).
  - ΔH 41.8 kJ/mol, T 298.15 K, pH 7.5
(S)-lactate(aq) + NAD(aq) = pyruvate(aq) + NADH(aq)
  Dawkins P.D.; Dickens F.; Biochem. J.; 94 353 (1965). Method: spectrophotometry. Buffer: Tris (0.17 mol dm-3) and hydrazine (0.13 mol dm-3).
  - K' 0.0024, T 298.15 K, pH 9, rating C
(S)-lactate(aq) + NAD(aq) = pyruvate(aq) + NADH(aq)
  Neilands J.B.; J. Biol. Chem.; 199 373 (1952). Buffer: phosphate (0.1 mol dm-3) pyrophosphate (0.1 mol dm-3) and {glycine (0.1 mol dm-3) + NaOH}.
  - K' 0.003, T 298.15 K, pH 9, rating C
  - K' 2.3E-05, T 298.15 K, pH 7, rating C
  - K' 0.00033, T 298.15 K, pH 8, rating C
  - K' 0.044, T 298.15 K, pH 10, rating C
(S)-lactate(aq) + NAD(aq) = pyruvate(aq) + NADH(aq)
  Williamson D.H.; Lund P.; Krebs H.A.; Biochem. J.; 103 514 (1967). Method: spectrophotometry. Buffer: phosphate (0.012 mol dm-3 to 0.10 mol dm-3).
  - K' 9.36E-05, T 311.15 K, pH 7, I 0.045 M, rating A
  - K' 0.0001023, T 311.15 K, pH 7, I 0.138 M, rating A
  - K' 0.000111, T 311.15 K, pH 7, I 0.258 M, rating A
  - K' 9.67E-05, T 311.15 K, pH 7, I 0.077 M, rating A
(S)-lactate(aq) + NAD(aq) = pyruvate(aq) + NADH(aq)
  Racker E.; J. Biol. Chem.; 184 313 (1950). Method: spectrophotometry. Buffer: sodium pyrophosphate (0.01 mol dm-3).
  - K' 0.000139, T 298.15 K, pH 7.5, rating B
  - K' 0.00044, T 298.15 K, pH 8, rating B
  - K' 0.0044, T 298.15 K, pH 9, rating B
  - K' 0.00139, T 298.15 K, pH 8.5, rating B
(S)-lactate(aq) + NAD(aq) = pyruvate(aq) + NADH(aq)
  Donnovan L.; Barclay K.; Otto K.; Jespersen N.; Thermochim. Acta; 11 151 (1975). Method: calorimetry. Buffer: phosphate (0.5 mol dm-3).
  - T 298.15 K, pH 7.5, rating B
(S)-lactate(aq) + NAD(aq) = pyruvate(aq) + NADH(aq)
  Kubowitz F.; Ott P.; Biochem. Z.; 314 94 (1943). Method: spectrophotometry. Buffer: phosphate.
  - K' 6E-05, T 295.15 K, pH 7.4, rating C
(S)-lactate(aq) + NAD(aq) = pyruvate(aq) + NADH(aq)
  Hakala M.T.; Glaid A.J.; Schwert G.W.; J. Biol. Chem.; 221 191 (1956). Method: spectrophotometry. Buffer: sodium phosphate (0.05 mol dm-3).
  - K' 9.78E-06, T 289.15 K, pH 6.8, rating B
  - K' 3.24E-05, T 308.15 K, pH 6.8, rating B
  - K' 1.74E-05, T 298.15 K, pH 6.8, rating B
(S)-lactate(aq) + NAD(aq) = pyruvate(aq) + NADH(aq)
  Schmid F.X.; Hinz H.J.; Hoppe-Seyler's Z. Physiol. Chem.; 360 1501 (1979). Method: calorimetry. Buffer: phosphate (0.2 mol dm-3).
  - T 298.15 K, pH 7, rating A
  - T 308.15 K, pH 7, rating A
  - T 283.15 K, pH 7, rating A
(S)-lactate(aq) + NAD(aq) = pyruvate(aq) + NADH(aq)
  Hohorst H.J.; Biochem. Z.; 328 509 (1957). Method: spectrophotometry. Buffer: glycine + NaOH.
  - K' 0.0173, T 298.15 K, pH 9.5, rating C
(S)-lactate(aq) + NAD(aq) = pyruvate(aq) + NADH(aq)
  von Euler H.; Adler E.; G|nther G.; Hellstrvm H.; Hoppe-Seyler's Z. Physiol. Chem.; 245 217 (1937). Method: spectrophotometry. Buffer: phosphate.
  - K' 7.1E-06, T 298.15 K, pH 7.4, rating C
  - K' 0.00029, T 298.15 K, pH 8.35, rating C
  - K' 0.00015, T 298.15 K, pH 8.7, rating C
  - K' 5E-05, T 298.15 K, pH 8.1, rating C
  - K' 0.00033, T 298.15 K, pH 8.9, rating C
  - K' 0.0002, T 298.15 K, pH 8.2, rating C
  - K' 3.1E-05, T 298.15 K, pH 7.9, rating C
  - K' 9.6E-06, T 298.15 K, pH 7.4, rating C
  - K' 0.00029, T 298.15 K, pH 8.3, rating C
(S)-lactate(aq) + NAD(aq) = pyruvate(aq) + NADH(aq)
  Cook P.F.; Blanchard J.S.; Cleland W.W.; Biochemistry; 19 4853 (1980). Method: spectrophotometry. Buffer: Tris (0.1 mol dm-3) + HCl.
  - K' 0.00045, T 298.15 K, pH 8, rating B
(S)-lactate(aq) + NAD(aq) = pyruvate(aq) + NADH(aq)
  Lane R.S.; Dekker E.E.; Biochemistry; 8 2958 (1969). Method: spectrophotometry. Buffer: Tris (0.3 mol dm-3) + HCl.
  - K' 0.00048, T 298.65 K, pH 8, rating C
  - K' 0.0048, T 298.65 K, pH 9, rating C
(S)-lactate(aq) + NAD(aq) = pyruvate(aq) + NADH(aq)
  Kaplan N.O.; Ciotti M.M.; Stolzenbach F.E.; J. Biol. Chem.; 221 833 (1956). Method: spectrophotometry. Buffer: phosphate (0.1 mol dm-3).
  - K' 0.0012, T 303.15 K, pH 9, rating C
(S)-lactate(aq) + NAD(aq) = pyruvate(aq) + NADH(aq)
  von Euler H.; Adler E.; G|nther G.; Hoppe-Seyler's Z. Physiol. Chem.; 247 65 (1937). Method: spectrophotometry. Buffer: phosphate.
  - K' 8.3E-05, T 298.15 K, pH 7.61, rating C
  - K' 0.0014, T 298.15 K, pH 8.51, rating C
  - K' 0.0025, T 298.15 K, pH 8.83, rating C
  - K' 7.7E-05, T 298.15 K, pH 7.58, rating C
  - K' 0.0011, T 298.15 K, pH 8.38, rating C
  - K' 0.002, T 298.15 K, pH 8.82, rating C
(S)-lactate(aq) + AP-NAD(aq)= pyruvate(aq) + AP-NADH(aq)
  Kaplan N.O.; Ciotti M.M.; Stolzenbach F.E.; J. Biol. Chem.; 221 833 (1956). Method: spectrophotometry. Buffer: phosphate (0.1 mol dm-3).
  - K' 0.27, T 303.15 K, pH 9, rating C
2-hydroxybutanoate(aq) + NAD(aq) = 2-oxobutanoate(aq) + NADH(aq)
  Lane R.S.; Dekker E.E.; Biochemistry; 8 2958 (1969). Method: chromatography and spectrophotometry. Buffer: Tris (0.3 mol dm-3) + HCl.
  - K' 0.003, T 298.65 K, pH 8, rating C
  - K' 0.03, T 298.65 K, pH 8, rating C